3,5-Diiodo-4-hydroxyphenylpyruvate (cpd00915) in ModelSEED biochemistry

formula C9H5I2O4, charge -1, mass 431.0; SMILES O=C([O-])C(=O)Cc1cc(I)c(O)c(I)c1; InChIKey TZPLBTUUWSVGCY-UHFFFAOYSA-M

Synonyms: (3,5-diiodo-4-oxidophenyl)pyruvate; (3,5-diiodo-4-oxidophenyl)pyruvate dianion; 3-(3,5-Diiodo-4-hydroxyphenyl)pyruvate; 3-(3,5-diiodo-4-hydroxyphenyl)pyruvate; 3-(3,5-diiodo-4-oxidophenyl)-2-oxopropanoate; beta-(3,5-diiodo-4-hydroxyphenyl)pyruvate; diiodo-4-hydroxyphenylpyruvate

KEGG C01244; MetaCyc DIIODO-4-HYDROXYPHENYLPYRUVATE; ChEBI 58023

Formed in:
- 2-Oxoglutarate + L-Diiodotyrosine <=> L-Glutamate + 3,5-Diiodo-4-hydroxyphenylpyruvate (rxn02294, EC 2.6.1.24)
- NAD + 3-(3,5-Diiodo-4-hydroxyphenyl)lactate <=> NADH + H+ + 3,5-Diiodo-4-hydroxyphenylpyruvate (rxn02459, EC 1.1.1.96)